Glucose oxidation pathways in Ralstonia solanacearum strains highlight the absence of key pathway genes
The Entner-Doudoroff and Nonoxidative Pentose Phosphate Pathways Bypass Glycolysis and the Oxidative Pentose Phosphate Pathway in Ralstonia solanacearum. Poonam Jyoti, et al. mSystems. 2020 Mar-Apr;5(2):e00091-20. PMC7065512, F1

Glucose oxidation pathways in Ralstonia solanacearum strains highlight the absence of key pathway genes. Central metabolic pathways consisting of glycolysis, the Entner-Doudoroff (ED), and the pentose phosphate (PP) pathways among 63 strains of Ralstonia spp. were mapped for the annotation of relevant genes based on comparative genome analysis (see ). All Ralstonia solanacearum strains (53) lacked glycolysis and the oxidative pentose phosphate pathway (OxPPP) genes pfk and gnd that code for phosphofructokinase and 6PG dehydrogenase, respectively. Among all the 63 strains of Ralstonia spp. studied, only R. pickettii () showed the presence of pfk. The missing genes are highlighted in yellow boxes (gnd and pfk). Reactions between metabolites in the pathways, namely, glycolysis, ED pathway, OxPPP, non-OxPPP, and fructose metabolic pathway are indicated. Genes coding for the respective enzymes to catalyze the reactions and metabolites are presented in abbreviated form. The abbreviations used are the following: G6P, glucose-6-phosphate; F6P, fructose-6-phosphate; FBP, fructose 1,6-bisphosphate; G3P, glyceraldehyde 3-phosphate; DHAP, dihydroxyacetone phosphate; G-1,5-6P, glucono-1-5-lactone-6-phosphate; 6PG, phosphogluconate; KDPG, 2-keto-3-deoxy-6-phosphogluconate; Ru5P, ribulose 5-phosphate; R5P, ribose 5-phosphate; glk, glucokinase; pgi, glucose-6-phosphate isomerase; pfk, phosphofructokinase; tpi, triosephosphate isomerase; pgk, phosphoglycerate kinase; gpm, phosphoglycerate mutase; eno, enolase; pyk, pyruvate kinase; zwf, G6P dehydrogenase; pgl, phospho-gluconolactonoase; edd, phosphogluconate dehydratase; gnd, 6PG dehydrogenase; eda, 2-dehydro-3-deoxyphosphogluconate aldolase, tkt, transketolase; rpe, ribulose-phosphate 3-epimerase; rpi, ribose 5-phosphate isomerase; tal, transaldolase; fbp, fructose-1,6-bisphosphatase I; fruK, 1-phosphofructokinase; fruA and fruB, phosphotransferase system, enzyme I, scrk, fructokinase; fbaA, fructose bisphosphate aldolase, class II.

Possible Homo sapiens genes, matched automatically to the figure's text: MAP4K3, SDHD, UBR5, RPE, EDA, FBP1, RPIA, TAAR1, PRKG1, ENO2, ENO3, ENO1, ENO4
